aarF domain-containing kinase
KEGG ortholog K08869
Symbol: ADCK, ABC1

Diseases
- Coenzyme Q10 deficiency (H00999)
- Nephrotic syndrome (H01657)
- Autosomal recessive spinocerebellar ataxias (H01891)

Functional classification
- KEGG Orthology (KO) > Brite Hierarchies > Protein families: metabolism > Protein kinases
- Protein kinases > Serine/threonine kinases: Other > ABC1 family

Genes in model organisms
- Homo sapiens (human): ADCK5, COQ8A, ADCK1, COQ8B, ADCK2
- Mus musculus (house mouse): Adck5, Adck2, Coq8a, Adck1, Coq8b
- Drosophila melanogaster (fruit fly): Coq8, Adck1, Adck5
- Caenorhabditis elegans (nematode): coq-8, D2023.6, Y32H12A.7
- Saccharomyces cerevisiae (budding yeast): COQ8, CQD2, CQD1
- Arabidopsis thaliana (thale cress): AT1G11390, AT1G61640, AT1G65950, AT1G71810, AT1G79600, ATATH8, ATH9, AT3G24190, ABC1, AT4G24810, AT5G05200, AT5G24810, AT5G24970, AT5G50330
- Rattus norvegicus (rat): Coq8b, Adck2, Coq8a, Adck5, Adck1
- Danio rerio (zebrafish): adck5, adck1, coq8ab, coq8aa, adck2, coq8b
- Schizosaccharomyces pombe (fission yeast): cqd2, cqd1, coq8, SPOM_SPAC10F6.14C
- Oryza sativa japonica (Japanese rice): 4325018, 4327271, 4331068, 4331141, 4337164, 4337281, 4338416, 4341968, 4342761, 4343579, 9268625, 9271235, 9272392

References
- Yoon W et al. Drosophila ADCK1 is critical for maintaining mitochondrial structures and functions in the muscle. PLoS Genet 15:e1008184 (2019) doi:10.1371/journal.pgen.1008184
